DHTKD1 (Homo sapiens): relations recorded in HumanCyc
The pairs below are inferred automatically from reactions and complexes. Any citations are for those, not for the pair itself.

DHTKD1 catalyses a step that follows the step catalysed by ABHD5 [PMID 23141293]; ACAA1 [PMID 23141293]; ACOT1 [PMID 16940157, 23141293]; ACOT12 [PMID 23141293]; ACOT2 [PMID 2188967, 9727038, 11752427, 15946682, 16940157, 20470824 and 5 more]; ACOT4 [PMID 16940157, 23141293]; ACOT7 [PMID 23141293]; ACOT8 [PMID 23141293]; ACOT9 [PMID 2188967, 9727038, 11752427, 15946682, 16940157, 20470824 and 5 more]; AGPAT1 [PMID 838734, 23141293]; AGPAT2 [PMID 23141293]; AGPAT3 [PMID 23141293]; AGPAT4 [PMID 23141293]; AGPAT5 [PMID 23141293]; ALAS1 [PMID 1939222, 2095458, 2188967, 9727038, 11752427, 15946682 and 2 more]; ALAS2 [PMID 1939222, 2095458, 2188967, 9727038, 11752427, 15946682 and 2 more]; AWAT1 [PMID 23141293]; AWAT2 [PMID 23141293]; BAAT [PMID 23141293]; CERS1 [PMID 9872981, 23141293]; CERS2 [PMID 18165233, 20110363, 23141293]; CERS3 [PMID 22038835, 23141293]; CERS4 [PMID 12912983, 23141293]; CERS5 [PMID 16100120, 23141293]; CERS6 [PMID 15823095, 23141293, 25295788].
DHTKD1 catalyses a step that follows the step catalysed by CHAT [PMID 23141293]; CLYBL [PMID 23141293, 24334609]; COASY [PMID 11923312, 23141293]; CPT1A [PMID 23141293, 29425493]; CPT1B [PMID 9344464, 23141293]; CPT1C [PMID 23141293]; CPT2 [PMID 1528846, 23141293]; CRAT [PMID 12526798, 23141293]; CROT [PMID 10486279, 23141293]; DGAT1 [PMID 23141293]; DGAT2 [PMID 23141293]; DLAT [PMID 2198287, 23141293]; ELOVL1 [PMID 23141293, 23689133]; ELOVL2 [PMID 12371743, 23141293]; ELOVL4 [PMID 18329855, 23141293]; ELOVL5 [PMID 10970790, 23141293]; ELOVL6 [PMID 11567032, 23141293]; ELOVL7 [PMID 21959040, 23141293]; FAR1 [PMID 15220348, 23141293]; FAR2 [PMID 23141293]; FASN [PMID 7567999, 23141293]; GCAT [PMID 23141293]; GLYAT [PMID 931988, 2188967, 3705620, 7802672, 9727038, 11752427 and 2 more]; GLYATL1 [PMID 931988, 2188967, 3705620, 7802672, 9727038, 11752427 and 2 more]; GLYATL2 [PMID 931988, 2188967, 3705620, 7802672, 9727038, 11752427 and 2 more].
DHTKD1 catalyses a step that follows the step catalysed by GNPAT [PMID 9536089, 23141293]; GNPNAT1 [PMID 23141293]; GPAM [PMID 23141293]; GPAT2 [PMID 23141293]; GPAT3 [PMID 23141293]; GPAT4 [PMID 23141293]; HGSNAT [PMID 23141293]; HIBCH [PMID 2188967, 8824301, 9727038, 11752427, 13457352, 15946682 and 1 more]; HMGCR [PMID 10698924, 23141293]; HMGCS1 [PMID 7913309, 23141293]; HMGCS2 [PMID 2188967, 7893153, 9727038, 11479731, 11752427, 15946682 and 1 more]; KAT2A [PMID 23141293, 29211711]; LCLAT1 [PMID 23141293]; LPCAT1 [PMID 23141293]; LPCAT2 [PMID 23141293]; LPCAT3 [PMID 23141293]; LPCAT4 [PMID 23141293]; LRAT [PMID 23141293]; MBOAT1 [PMID 23141293]; MBOAT2 [PMID 23141293]; MBOAT7 [PMID 23141293]; MOGAT1 [PMID 23141293]; MOGAT2 [PMID 23141293]; MOGAT3 [PMID 23141293]; NAA20 [PMID 18570629, 23141293].
DHTKD1 catalyses a step that follows the step catalysed by NAA25 [PMID 18570629, 23141293]; NAGS [PMID 2188967, 7126172, 9727038, 11752427, 12459178, 15050968 and 2 more]; NAT1 [PMID 23141293]; NAT2 [PMID 23141293]; NAT8 [PMID 23141293]; NMT1 [PMID 23141293]; NMT2 [PMID 23141293]; SAT1 [PMID 7873553, 23141293]; SAT2 [PMID 23141293]; SOAT1 [PMID 9020103, 9857049, 23141293]; SOAT2 [PMID 9756920, 23141293]; SPTLC1 [PMID 9363775, 23141293]; SPTLC2 [PMID 9363775, 23141293]; SPTLC3 [PMID 9363775, 23141293]; SPTSSA [PMID 9363775, 23141293].